Intestinal microbiome composition regulated by the enteric nervous system enabled by sox10 Drer
GO-CAM causal activity model. Organism: Danio rerio.

Activities:
1. activity of sox10 [mutant phenotype: PMID 35143593]
   is causally upstream of or within host-mediated modulation of intestinal microbiota composition [mutant phenotype: PMID 35143593]

Gene products: sox10